# HCV NS3/4A to TLR3-IRF3 signaling pathway
KEGG network element N00516, Homo sapiens
Type: Pathogen

[Definition]
(NS3,NS4A) -| TICAM1

[Steps]
1. (NS3,NS4A) inhibits TICAM1.

[Perturbants]
- K22273 (NS3)  NS3; HCV serine protease NS3
- K22274 (NS4A)  NS4A; HCV non-structural protein 4A

[Genes]
- TICAM1; toll like receptor adaptor molecule 1 (GeneID 148022)

[Network maps]
- TLR signaling (nt06517)
- Hepatocellular carcinoma (nt06263)
- Hepatitis C virus (HCV) (nt06163)

[Pathways]
- Hepatitis C (hsa05160)

[Diseases]
- Hepatocellular carcinoma (H00048)

[References]
- Lemon SM. Induction and evasion of innate antiviral responses by hepatitis C virus. J Biol Chem 285:22741-7 (2010) doi:10.1074/jbc.R109.099556
- Ortega-Prieto AM and Dorner M. Immune Evasion Strategies during Chronic Hepatitis B and C Virus Infection. Vaccines (Basel) 5:24 (2017) doi:10.3390/vaccines5030024
- Yang DR and Zhu HZ. Hepatitis C virus and antiviral innate immunity: who wins at tug-of-war? World J Gastroenterol 21:3786-800 (2015) doi:10.3748/wjg.v21.i13.3786
